Organism: Escherichia coli
Category: Metabolite Pathway / Signaling

Summary
The caiTABCDE operon in E. coli contains six genes that produce proteins involved in the anaerobic metabolism of carnitine. This operon can be activated by the aerobic respiration control protein ArcA, which binds to several places upstream of the promoter. This binding activates transcription in the proper conditions, such as the need for fermentative metabolism. The operon can also be repressed by the DNA-binding protein H-NS. This protein binds to and alters the structure of DNA, suppressing the genes until it is removed. Finally, the caiA gene mRNA can specifically be prevented from being translated by small regulatory RNA that binds to the transcript, while the other genes are translated normally. The first gene in the operon, caiT, encodes for the L-carnitine/gamma butyrobetaine antiporter protein, which is responsible for transporting methyl-L-carninte into the cell, while transporting gamma butyrobetaine out of it. The second gene, caiA, encodes crotonobetainyl-CoA reductase, a protein that catalyzes the conversion of crotonobetainyl-CoA into gamma-butyrobetainyl-CoA. This protein is thought to interact with L-carnitine CoA-transferase, the protein encoded by caiB, which transfers the CoA from gamma-butyrobetainyl-CoA to L-carnitine, forming L-carnityl-CoA and gamma-butyrobetaine. It can also transfer between crotonobetainyl-CoA and L-carnitine. The fourth gene in the operon, caiC, encodes a crotonobetaine/carnitine CoA ligase, which like caiB catalyzes the reversible transfer of CoA between carnitine, gamma-butyrobetaine and crotobetaine. The fifth gene, caiD, encodes carnitinyl-CoA dehydratase, which reversibly removes a water molecule from crotonobetainyl-CoA, forming carnitinyl-CoA. The final gene, caiE, encodes a putative transferase whose function is currently unknown. However, when the protein is overexpressed, it functions similarly to caiB and caiD, as a CoA ligase and dehydratase.

Reactions and transport
1. carnitine operon protein CaiE => carnitine operon protein CaiE (caiE); in Cytosol
2. carnitine operon protein CaiE => terminator; in Cytosol
3. carnitine racemase => Carnitinyl-CoA dehydratase (caiD); in Cytosol
4. Promoter => probable carnitine transporter; in Cytosol
5. probable carnitine transporter => L-carnitine/gamma-butyrobetaine antiporter (caiT); in Cytosol
6. probable carnitine operon oxidoreductase CaiA => Crotonobetainyl-CoA dehydrogenase (caiA); in Cytosol
7. probable crotonobetaine/carnitine-CoA ligase => Probable crotonobetaine/carnitine-CoA ligase (caiC); in Cytosol
8. L-carnitine dehydratase => γ-butyrobetainyl-CoA:carnitine CoA transferase (caiB); in Cytosol

Regulation
ArcA-Phosphorylated DNA-binding transcriptional dual regulator activates (+) Promoter
 H-NS DNA-binding transcriptional dual regulator inhibits (-) Promoter
Small regulatory RNA inhibits (-) probable carnitine operon oxidoreductase CaiA

Proteins
L-carnitine/gamma-butyrobetaine antiporter (caiT, P31553); Probable crotonobetaine/carnitine-CoA ligase (caiC, P31552); DNA-binding protein H-NS (hns, P0ACF8); Aerobic respiration control protein ArcA (arcA, P0A9Q1); carnitine operon protein CaiE (caiE, P39206); Crotonobetainyl-CoA:carnitine CoA-transferase (caiB, P31572); Carnitinyl-CoA dehydratase (caiD, P31551); Crotonobetainyl-CoA dehydrogenase (caiA, P60584)

References
PMID 9037756, PMID 7815937, PMID 9573142, PMID 1630901, PMID 9278503, PMID 8188598, PMID 2841565, PMID 2494066, PMID 3135462, PMID 2984198, PMID 7610040

Pathway: Operon: Carnitine Operon (SMP0001889, PW001875)